KIF12 (Homo sapiens): relations recorded in Comparative Toxicogenomics Database
Gene-to-gene relations here were derived automatically, often by joining two papers through a shared chemical. They need not mean that one gene acts on the other.

KIF12 has its expression controlled by TGFB1 [PMID 30165855].
KIF12 has its state changed by CXCL8 [PMID 25435355, 28238931]; HSPA1A [PMID 25435355, 31730894].
KIF12 is affected by 17beta-estradiol [PMID 30165855]; N(alpha)-methyl-L-tryptophan [PMID 31054353]; aflatoxin B1 [PMID 27153756]; aristolochic acid A [PMID 33212167]; benzo[a]pyrene [PMID 25435355, 27901495]; bis(2-ethylhexyl) phthalate [PMID 31163220]; butanal [PMID 26079696]; diazinon [PMID 22964155]; silicon dioxide [PMID 25895662]; sodium arsenite [PMID 29301061]; urethane [PMID 28818685]; valproic acid [PMID 29154799].